Regulator: CHEK2
Type: protein
Organism: Homo sapiens
Identifier: O96017
Protein name: Serine/threonine-protein kinase Chk2

Targets:
- CHEK2 stabilizes AATF by phosphorylation at Ser510, Ser477, Ser143. PMID 17157788
- CHEK2 up-regulates the activity of AURKB by phosphorylation at Ser331. PMID 24798733
- CHEK2 up-regulates the activity of BECN1 by phosphorylation at Ser93, Ser90. PMID 32187724
- CHEK2 up-regulates BRCA1 by phosphorylation at Ser988. PMID 14701743
- CHEK2 up-regulates the activity of CDK11B by phosphorylation. PMID 23178491
- CHEK2 up-regulates the activity of CHEK2 by phosphorylation at Ser379, Thr387, Thr383, Thr68, Ser516. PMID 18644861, PMID 11901158, PMID 12855706
- CHEK2 up-regulates the activity of DNA2 by phosphorylation. PMID 22682245
- CHEK2 stabilizes E2F1 by phosphorylation at Ser364. PMID 22558186, PMID 12717439
- CHEK2 up-regulates the activity of E2F1 by phosphorylation at Ser364. PMID 12717439
- CHEK2 up-regulates the activity of ELAVL1 by phosphorylation at Ser100. PMID 21745814
- CHEK2 up-regulates FOXM1 by phosphorylation at Ser376. PMID 17101782
- CHEK2 up-regulates the activity of INCENP by phosphorylation at Ser91. PMID 33355621
- CHEK2 up-regulates KIT by phosphorylation. PMID 22558186
- CHEK2 up-regulates the activity of MPEG1 by phosphorylation at Thr288. PMID 24798733
- CHEK2 up-regulates PPP2R5C by phosphorylation. PMID 15380617
- CHEK2 up-regulates the activity of PSME3 by phosphorylation at Ser247. PMID 25361978
- CHEK2 up-regulates the activity of RB1 by phosphorylation at Ser612. PMID 17380128
- CHEK2 up-regulates the activity of SOD1 by phosphorylation at Ser60, Ser99. PMID 24647101
- CHEK2 stabilizes TP53 by phosphorylation at Ser366, Thr18, Ser37, Ser15, Ser378, Ser20. PMID 10673501, PMID 10710310, PMID 10656682, PMID 15659650, PMID 17339337, PMID 10801407
- CHEK2 up-regulates the activity of TP53 by phosphorylation at Ser20. PMID 17339337
- CHEK2 up-regulates the activity of TRIM32 by phosphorylation at Ser55. PMID 37943659
- CHEK2 up-regulates TTK by phosphorylation at Thr288. PMID 19151762
- CHEK2 up-regulates VHL by phosphorylation at Ser111. PMID 22071692
- CHEK2 up-regulates XRCC1 by phosphorylation at Thr284. PMID 18971944
- CHEK2 destabilizes BLM by phosphorylation at Thr182. PMID 26028025
- CHEK2 destabilizes CDC25A by phosphorylation at Ser279, Ser178, Ser124, Ser293. PMID 12676583, PMID 14559997, PMID 11298456
- CHEK2 down-regulates the quantity of CDC25A by phosphorylation at Ser293, Ser178, Ser124, Ser279. PMID 12676583
- CHEK2 down-regulates the activity of CDC25C by phosphorylation at Ser216. PMID 12835754
- CHEK2 down-regulates the activity of CDC5L by phosphorylation. PMID 32059558
- CHEK2 down-regulates the activity of ELAVL1 by phosphorylation at Ser88, Thr118. PMID 21745814
- CHEK2 down-regulates the activity of EXO1 by phosphorylation. PMID 20690856
- CHEK2 down-regulates MAPT by phosphorylation at Ser579. PMID 21215781
- CHEK2 down-regulates MDM4 by phosphorylation at Ser342. PMID 16163388
- CHEK2 destabilizes MDM4 by phosphorylation at Ser367. PMID 18356162
- CHEK2 down-regulates the activity of NEK6 by phosphorylation. PMID 18728393
- CHEK2 down-regulates RASGRF1 by phosphorylation at Ser287. PMID 17110335
- CHEK2 down-regulates the activity of TBPL1 by phosphorylation. PMID 19375317
- CHEK2 down-regulates the activity of TRIM28 by phosphorylation at Ser473. PMID 26158765
- CHEK2 acts, with unknown effect, on PML by phosphorylation at Ser117. PMID 12402044
- CHEK2 acts, with unknown effect, on TTK by phosphorylation at Thr288. PMID 19151762